Myo1g (MGI:MGI:1927091)
GO-CAM causal activity model. Organism: Mus musculus.

Annotated activities:
- Myo1g acts causally upstream of or within phagocytosis (occurs in B cell) [PMID 24310084]
- Myo1g acts causally upstream of or within exocytosis (occurs in B cell) [PMID 24310084]
- Myo1g acts causally upstream of or within cell-substrate adhesion (occurs in B cell) [PMID 24310084]
- Myo1g acts causally upstream of or within T cell meandering migration (occurs in T cell; occurs in lymph node) [PMID 25083865]
- Myo1g acts causally upstream of or within cell gliding (occurs in B cell) [PMID 24310084]
Other statements:
- Myo1g (located in filopodium (part of B cell)) [PMID 24310084]
- Myo1g (located in lamellipodium (part of B cell)) [PMID 24310084]
- Myo1g (located in leading edge membrane (part of T cell)) [PMID 25083865]
- Myo1g (located in microvillus (part of B cell)) [PMID 24310084]
- Myo1g (located in phagocytic cup (part of B cell)) [PMID 24310084]
- Myo1g (located in plasma membrane) [PMID 19968988]